MNXR147350: acyl-CoA:sphingosine N-acyltransferase

Reaction: Ceramide + CoA = sphing-4-enine + Acyl-CoA
Not balanced or not checked.
Compounds:
- Ceramide (MNXM1105911; seedM:cpd00167), C19H36NO3*, charge 0, SMILES [*]C(=O)N[C@@H](CO)[C@H](O)/C=C/CCCCCCCCCCCCC
- CoA (MNXM727276; chebi:57287), C21H32N7O16P3S, charge -4, SMILES CC(C)(COP(=O)([O-])OP(=O)([O-])OC[C@H]1O[C@@H](N2C=NC3=C2N=CN=C3N)[C@H](O)[C@@H]1OP(=O)([O-])[O-])[C@@H](O)C(=O)NCCC(=O)NCCS
- sphing-4-enine (MNXM1364421; chebi:57756), C18H38NO2, charge 1, SMILES CCCCCCCCCCCCC/C=C/[C@@H](O)[C@@H]([NH3+])CO
- Acyl-CoA (MNXM729261; seedM:cpd11611), C22H31N7O17P3S*, charge -4, SMILES [*]C(=O)SCCNC(=O)CCNC(=O)[C@H](O)C(C)(C)COP(=O)([O-])OP(=O)([O-])OC[C@H]1O[C@@H](N2C=NC3=C(N)N=CN=C32)[C@H](O)[C@@H]1OP(=O)([O-])[O-]
EC numbers: 2.3.1.24 (sphingosine N-acyltransferase)

The same reaction in each source database:
- ModelSEED rxn06012 (acyl-CoA:sphingosine N-acyltransferase; R01496): Sphingoid + Acyl-CoA = CoA + H+ + Ceramide
